CD82: innate immunity interactions
Curated in InnateDB. Organism: Homo sapiens.

- CD82 physically interacts with TAB2 (physical interaction; CD82 dna). chromatin immunoprecipitation assays, epithelial cell, breast adenocarcinoma cell line, PMID 12150997; chromatin immunoprecipitation assays, epithelial cell, prostate cell line, PMID 15829968